Organism: Methylococcus capsulatus (strain ATCC 33009 / NCIMB 11132 / Bath)

Member: 2-dehydro-3-deoxyphosphooctonate aldolase, gene kdsA (MCA2514), UniProt Q604M5, EC 2.5.1.55
  D-arabinose 5-phosphate + phosphoenolpyruvate + H2O = 3-deoxy-alpha-D-manno-2-octulosonate-8-phosphate + phosphate [RHEA:14053]
  Location: Cytoplasm
  Evidence for the pathway: by sequence model
Member: 3-deoxy-manno-octulosonate cytidylyltransferase, gene kdsB (MCA0635), UniProt Q60B47, EC 2.7.7.38
  3-deoxy-alpha-D-manno-oct-2-ulosonate + CTP = CMP-3-deoxy-beta-D-manno-octulosonate + diphosphate [RHEA:23448]
  Location: Cytoplasm
  Evidence for the pathway: by sequence model

Pathway: lipopolysaccharide biosynthesis (bacterial outer membrane biogenesis) in Methylococcus capsulatus (strain ATCC 33009 / NCIMB 11132 / Bath).
